One subsystem of Published model mus_musculus, a genome-scale metabolic model of an organism that the file does not name: 33 reactions.
The model file names no subsystems; reactions are grouped by the subsystem or pathway that their identifiers have in BiGG, VMH, KEGG or MetaCyc, so a group may be only a fragment of its pathway.

1. GTP:oxaloacetate carboxy-lyase (transphosphorylating)
   Oxaloacetate + GTP -> CO2 + GDP + Phosphoenolpyruvate  (cytosol)

2. ATP:pyruvate O2-phosphotransferase
   ADP + Phosphoenolpyruvate -> ATP + Pyruvate  (cytosol)

3. (S)-Lactate:NAD+ oxidoreductase
   (S)-Lactate <-> NADH + Pyruvate + H+  (cytosol)

4. 2-Phospho-D-glucerate hydro-lyase
   2-Phospho-D-glycerate <-> H2O + Phosphoenolpyruvate  (cytosol)

5. GTP:oxaloacetate carboxy-lyase (transphosphorylating)
   Oxaloacetate_mt [mitochondria] + GTP_mt [cytosol] -> CO2_mt [cytosol] + GDP_mt [cytosol] + Phosphoenolpyruvate_mt [cytosol]

6. Acetaldehyde:NAD+ oxidoreductase
   H2O_mt [cytosol] + NAD+_mt [mitochondria] + Acetaldehyde_mt [mitochondria] <-> NADH_mt [cytosol] + Acetate_mt [mitochondria] + H+_mt [cytosol]

7. Acetate:CoA ligase (AMP-forming)
   ATP_mt + CoA_mt + Acetate_mt -> Pyrophosphate_mt + AMP_mt + Acetyl-CoA_mt  (mitochondria)

8. Acetaldehyde:NADP+ oxidoreductase
   H2O_mt [cytosol] + NADP+_mt [mitochondria] + Acetaldehyde_mt [mitochondria] <-> NADPH_mt [mitochondria] + Acetate_mt [mitochondria] + H+_mt [cytosol]

9. ITP:oxaloacetate carboxy-lyase (transphosphorylating)
   Oxaloacetate + ITP -> CO2 + Phosphoenolpyruvate + IDP  (cytosol)

10. ITP:oxaloacetate carboxy-lyase (transphosphorylating)
   Oxaloacetate_mt [mitochondria] + ITP_mt [mitochondria] -> CO2_mt [cytosol] + Phosphoenolpyruvate_mt [cytosol] + IDP_mt [mitochondria]

11. Ethanol:NADP+ oxidoreductase
   Ethanol <-> NADPH + H+ + Acetaldehyde  (cytosol)

12. Acetaldehyde:NAD+ oxidoreductase
   H2O + Acetaldehyde <-> NADH + Acetate + H+  (cytosol)

13. Acetate:CoA ligase (AMP-forming)
   ATP + Acetate -> Pyrophosphate + AMP + Acetyl-CoA  (cytosol)

14. Acetaldehyde:NADP+ oxidoreductase
   H2O + Acetaldehyde <-> NADPH + Acetate + H+  (cytosol)

15. Ethanol:NAD+ oxidoreductase
   Ethanol <-> NADH + H+ + Acetaldehyde  (cytosol)

16. alpha-D-Glucose 1-phosphate 1,6-phosphomutase
   alpha-D-Glucose 1-phosphate <-> alpha-D-Glucose 6-phosphate  (cytosol)

17. alpha-D-Glucose 6-phosphate phosphohydrolase
   H2O + alpha-D-Glucose 6-phosphate -> alpha-D-Glucose  (cytosol)

18. alpha-D-Glucose 1-epimerase
   alpha-D-Glucose <-> beta-D-Glucose  (cytosol)

19. ATP:D-glucose 6-phosphotransferase
   ATP + beta-D-Glucose -> ADP + beta-D-Glucose 6-phosphate  (cytosol)

20. alpha-D-Glucose 6-phosphate ketol-isomerase
   alpha-D-Glucose 6-phosphate <-> beta-D-Glucose 6-phosphate  (cytosol)

21. beta-D-Glucose 6-phosphate ketol-isomerase
   beta-D-Glucose 6-phosphate <-> beta-D-Fructose 6-phosphate  (cytosol)

22. alpha-D-Glucose 6-phosphate ketol-isomerase
   alpha-D-Glucose 6-phosphate <-> beta-D-Fructose 6-phosphate  (cytosol)

23. ATP:D-fructose-6-phosphate 1-phosphotransferase
   ATP + beta-D-Fructose 6-phosphate -> ADP + beta-D-Fructose 1,6-bisphosphate  (cytosol)

24. beta-D-fructose 1,6-bisphosphate D-glyceraldehyde-3-phosphate-lyase
   beta-D-Fructose 1,6-bisphosphate <-> Glycerone phosphate + (2R)-2-Hydroxy-3-(phosphonooxy)-propanal  (cytosol)

25. D-Glyceraldehyde-3-phosphate ketol-isomerase
   (2R)-2-Hydroxy-3-(phosphonooxy)-propanal <-> Glycerone phosphate  (cytosol)

26. D-Glyceraldehyde-3-phosphate:NAD+ oxidoreductase(phosphorylating)
   (2R)-2-Hydroxy-3-(phosphonooxy)-propanal <-> NADH + H+ + 3-Phospho-D-glyceroyl phosphate  (cytosol)

27. D-Glyceraldehyde-3-phosphate:NADP+ oxidoreductase(phosphorylating)
   (2R)-2-Hydroxy-3-(phosphonooxy)-propanal <-> NADPH + H+ + 3-Phospho-D-glyceroyl phosphate  (cytosol)

28. ATP:3-phospho-D-glycerate 1-phosphotransferase
   ATP + 3-Phospho-D-glycerate <-> ADP + 3-Phospho-D-glyceroyl phosphate  (cytosol)

29. 3-Phospho-D-glyceroyl phosphate 2,3-phosphomutase
   3-Phospho-D-glyceroyl phosphate <-> 2,3-Bisphospho-D-glycerate  (cytosol)

30. 3-Phospho-D-glycerate 1,2-phosphomutase
   H2O + 2,3-Bisphospho-D-glycerate -> 3-Phospho-D-glycerate  (cytosol)

31. 2-Phospho-D-glycerate 2,3-phosphomutase
   2-Phospho-D-glycerate <-> 3-Phospho-D-glycerate  (cytosol)

32. beta-D-Fructose 1,6-bisphosphate 1-phosphohydrolase
   H2O + beta-D-Fructose 1,6-bisphosphate -> beta-D-Fructose 6-phosphate  (cytosol)

33. ATP:D-glucose 6-phosphotransferase
   ATP + alpha-D-Glucose -> ADP + alpha-D-Glucose 6-phosphate  (cytosol)

Subsystem: Glycolysis / Gluconeogenesis